Reaction catalysed:
- 4-methylumbelliferyl acetate + H2O = 4-methylumbelliferone + acetate + H(+)
Rhea reactions: 4-methylumbelliferyl acetate + H2O = 4-methylumbelliferone + acetate + H(+) (RHEA:12208)

Swiss-Prot proteins (3 in 1 organisms):
- Homo sapiens (Human): CES1 (P23141), CES2 (O00748), ESD (P10768)

This is EC 3.1.1.56, methylumbelliferyl-acetate deacetylase.
Other names: esterase D
Class: Hydrolases (EC 3.-.-.-) > Acting on ester bonds (EC 3.1.-.-) > Carboxylic ester hydrolases (EC 3.1.1.-)
Comments:
- Acts on short-chain acyl esters of 4-methylumbelliferone, but not on naphthyl, indoxyl or thiocholine esters.
